Adiponectin triggers breast cancer cell death via fatty acid metabolic reprogramming
Adiponectin triggers breast cancer cell death via fatty acid metabolic reprogramming. Duc-Vinh Pham, et al. J Exp Clin Cancer Res. 2022;41:9. PMC8729140, F8

Proposed model for the modulation of tumor fatty acid metabolism by adiponectin. Adiponectin has been reported to potently suppress breast cancer growth. This study focuses on effects of adiponectin on tumor fatty acid metabolism and provides a novel mechanism for its breast cancer suppressing activity. SIRT-1 plays a central role in metabolic actions of adiponectin in breast cancer cells. On the one hand, SIRT-1 induction leads to downregulation of SREBP-1 by direct deacetylation and destabilization of nuclear SREBP-1 or by suppressing SREBP-1 expression through inhibition of mTOR signaling. SREBP-1 suppression leads to decreased expression of key enzymes in fatty acid synthesis (FAS) pathway and resultant blockage of FAS. On the other, SIRT-1 induction by adiponectin stimulates lipophagy to degrade lipid droplets and promote utilization of fatty acids for energy production via fatty acid oxidation (FAO). Inhibition of FAS accompanied by elevated FAO result in impairment in cellular fatty acid pool, which in turn causes disruption of lipid rafts and raft-dependent signal transduction, and cell apoptosis as a final consequence

Possible Homo sapiens genes, matched automatically to the figure's text: FAS, ADIPOR1, ADIPOR2, SIRT1
